Heterotrimeric GPCR signaling pathway (through G alpha i and pertussis toxin) ( GPCR signaling (pertussis toxin) ) (part 2 of 13)
Source: INOH, through Pathway Commons. Organism: Homo sapiens.
The pairs below are inferred automatically from reactions and complexes. Any citations are for those, not for the pair itself. Where INOH names a whole class, such as kinases, every member is listed, tested or not.

Network:
Found in complexes with one another: ADORA2B, FSHB [PMID 14734786].
Found in complexes with one another: ADORA2B, GAL [PMID 14734786].
Found in complexes with one another: ADORA2B, GAST [PMID 14734786].
Found in complexes with one another: ADORA2B, GCG [PMID 14734786].
Found in complexes with one another: ADORA2B, GDF10 [PMID 14734786].
Found in complexes with one another: ADORA2B, GDF11 [PMID 14734786].
Found in complexes with one another: ADORA2B, GDF2 [PMID 14734786].
Found in complexes with one another: ADORA2B, GDF3 [PMID 14734786].
Found in complexes with one another: ADORA2B, GDF5 [PMID 14734786].
Found in complexes with one another: ADORA2B, GDF6 [PMID 14734786].
Found in complexes with one another: ADORA2B, GDF7 [PMID 14734786].
Found in complexes with one another: ADORA2B, GDF9 [PMID 14734786].
Found in complexes with one another: ADORA2B, GDNF [PMID 14734786].
Found in complexes with one another: ADORA2B, GH1 [PMID 14734786].
Found in complexes with one another: ADORA2B, GHRH [PMID 14734786].
Found in complexes with one another: ADORA2B, GIP [PMID 14734786].
Found in complexes with one another: ADORA2B, GNRH1 [PMID 14734786].
Found in complexes with one another: ADORA2B, GRP [PMID 14734786].
Found in complexes with one another: ADORA2B, HBEGF [PMID 14734786].
Found in complexes with one another: ADORA2B, HGF [PMID 14734786].
Found in complexes with one another: ADORA2B, IFNA1 [PMID 14734786].
Found in complexes with one another: ADORA2B, IFNA10 [PMID 14734786].
Found in complexes with one another: ADORA2B, IFNA13 [PMID 14734786].
Found in complexes with one another: ADORA2B, IFNA14 [PMID 14734786].
Found in complexes with one another: ADORA2B, IFNA16 [PMID 14734786].
Found in complexes with one another: ADORA2B, IFNA17 [PMID 14734786].
Found in complexes with one another: ADORA2B, IFNA2 [PMID 14734786].
Found in complexes with one another: ADORA2B, IFNA21 [PMID 14734786].
Found in complexes with one another: ADORA2B, IFNA4 [PMID 14734786].
Found in complexes with one another: ADORA2B, IFNA5 [PMID 14734786].
Found in complexes with one another: ADORA2B, IFNA6 [PMID 14734786].
Found in complexes with one another: ADORA2B, IFNA7 [PMID 14734786].
Found in complexes with one another: ADORA2B, IFNA8 [PMID 14734786].
Found in complexes with one another: ADORA2B, IFNB1 [PMID 14734786].
Found in complexes with one another: ADORA2B, IFNG [PMID 14734786].
Found in complexes with one another: ADORA2B, IFNW1 [PMID 14734786].
Found in complexes with one another: ADORA2B, IGF1 [PMID 14734786].
Found in complexes with one another: ADORA2B, IGF2 [PMID 14734786].
Found in complexes with one another: ADORA2B, IHH [PMID 14734786].
Found in complexes with one another: ADORA2B, IL10 [PMID 14734786].
Found in complexes with one another: ADORA2B, IL11 [PMID 14734786].
Found in complexes with one another: ADORA2B, IL12A [PMID 14734786].
Found in complexes with one another: ADORA2B, IL12B [PMID 14734786].
Found in complexes with one another: ADORA2B, IL13 [PMID 14734786].
Found in complexes with one another: ADORA2B, IL15 [PMID 14734786].
Found in complexes with one another: ADORA2B, IL16 [PMID 14734786].
Found in complexes with one another: ADORA2B, IL17A [PMID 14734786].
Found in complexes with one another: ADORA2B, IL18 [PMID 14734786].
Found in complexes with one another: ADORA2B, IL1A [PMID 14734786].
Found in complexes with one another: ADORA2B, IL1B [PMID 14734786].
Found in complexes with one another: ADORA2B, IL3 [PMID 14734786].
Found in complexes with one another: ADORA2B, IL4 [PMID 14734786].
Found in complexes with one another: ADORA2B, IL5 [PMID 14734786].
Found in complexes with one another: ADORA2B, IL6 [PMID 14734786].
Found in complexes with one another: ADORA2B, IL7 [PMID 14734786].
Found in complexes with one another: ADORA2B, IL9 [PMID 14734786].
Found in complexes with one another: ADORA2B, INHA [PMID 14734786].
Found in complexes with one another: ADORA2B, INHBA [PMID 14734786].
Found in complexes with one another: ADORA2B, INHBB [PMID 14734786].
Found in complexes with one another: ADORA2B, INHBC [PMID 14734786].
Found in complexes with one another: ADORA2B, INHBE [PMID 14734786].
Found in complexes with one another: ADORA2B, INS [PMID 14734786].
Found in complexes with one another: ADORA2B, JAG1 [PMID 14734786].
Found in complexes with one another: ADORA2B, JAG2 [PMID 14734786].
Found in complexes with one another: ADORA2B, KITLG [PMID 14734786].
Found in complexes with one another: ADORA2B, KNG1 [PMID 14734786].
Found in complexes with one another: ADORA2B, LEP [PMID 14734786].
Found in complexes with one another: ADORA2B, LHB [PMID 14734786].
Found in complexes with one another: ADORA2B, LIF [PMID 14734786].
Found in complexes with one another: ADORA2B, LTA [PMID 14734786].
Found in complexes with one another: ADORA2B, MLN [PMID 14734786].
Found in complexes with one another: ADORA2B, MSTN [PMID 14734786].
Found in complexes with one another: ADORA2B, NDP [PMID 14734786].
Found in complexes with one another: ADORA2B, NGF [PMID 14734786].
Found in complexes with one another: ADORA2B, NODAL [PMID 14734786].
Found in complexes with one another: ADORA2B, NPPA [PMID 14734786].
Found in complexes with one another: ADORA2B, NPY [PMID 14734786].
Found in complexes with one another: ADORA2B, NRG1 [PMID 14734786].
Found in complexes with one another: ADORA2B, NRG2 [PMID 14734786].
Found in complexes with one another: ADORA2B, NRG3 [PMID 14734786].
Found in complexes with one another: ADORA2B, NRG4 [PMID 14734786].
Found in complexes with one another: ADORA2B, NTF3 [PMID 14734786].
Found in complexes with one another: ADORA2B, NTF4 [PMID 14734786].
Found in complexes with one another: ADORA2B, OXT [PMID 14734786].
Found in complexes with one another: ADORA2B, PDGFA [PMID 14734786].
Found in complexes with one another: ADORA2B, PDGFB [PMID 14734786].
Found in complexes with one another: ADORA2B, POMC [PMID 14734786].
Found in complexes with one another: ADORA2B, PPY [PMID 14734786].
Found in complexes with one another: ADORA2B, PRL [PMID 14734786].
Found in complexes with one another: ADORA2B, PRLH [PMID 14734786].
Found in complexes with one another: ADORA2B, PYY [PMID 14734786].
Found in complexes with one another: ADORA2B, SCT [PMID 14734786].
Found in complexes with one another: ADORA2B, SHH [PMID 14734786].
Found in complexes with one another: ADORA2B, SST [PMID 14734786].
Found in complexes with one another: ADORA2B, TAC1 [PMID 14734786].
Found in complexes with one another: ADORA2B, TAC3 [PMID 14734786].
Found in complexes with one another: ADORA2B, TGFA [PMID 14734786].
Found in complexes with one another: ADORA2B, TGFB1 [PMID 14734786].
Found in complexes with one another: ADORA2B, TGFB2 [PMID 14734786].
Found in complexes with one another: ADORA2B, TGFB3 [PMID 14734786].
Found in complexes with one another: ADORA2B, THPO [PMID 14734786].
Found in complexes with one another: ADORA2B, TNF [PMID 14734786].
Found in complexes with one another: ADORA2B, TNFSF10 [PMID 14734786].
Found in complexes with one another: ADORA2B, TRH [PMID 14734786].
Found in complexes with one another: ADORA2B, TSHB [PMID 14734786].
Found in complexes with one another: ADORA2B, TXLNA [PMID 14734786].
Found in complexes with one another: ADORA2B, VEGFA [PMID 14734786].
Found in complexes with one another: ADORA2B, VEGFB [PMID 14734786].
Found in complexes with one another: ADORA2B, VEGFC [PMID 14734786].
Found in complexes with one another: ADORA2B, VEGFD [PMID 14734786].
Found in complexes with one another: ADORA2B, VIP [PMID 14734786].
Found in complexes with one another: ADORA2B, WNT1 [PMID 14734786].
Found in complexes with one another: ADORA2B, WNT10A [PMID 14734786].
Found in complexes with one another: ADORA2B, WNT10B [PMID 14734786].
Found in complexes with one another: ADORA2B, WNT11 [PMID 14734786].
Found in complexes with one another: ADORA2B, WNT16 [PMID 14734786].
Found in complexes with one another: ADORA2B, WNT2 [PMID 14734786].
Found in complexes with one another: ADORA2B, WNT2B [PMID 14734786].
Found in complexes with one another: ADORA2B, WNT3 [PMID 14734786].
Found in complexes with one another: ADORA2B, WNT3A [PMID 14734786].
Found in complexes with one another: ADORA2B, WNT4 [PMID 14734786].
Found in complexes with one another: ADORA2B, WNT5A [PMID 14734786].
Found in complexes with one another: ADORA2B, WNT5B [PMID 14734786].
Found in complexes with one another: ADORA2B, WNT6 [PMID 14734786].
Found in complexes with one another: ADORA2B, WNT7A [PMID 14734786].
Found in complexes with one another: ADORA2B, WNT7B [PMID 14734786].
Found in complexes with one another: ADORA2B, WNT8A [PMID 14734786].
Found in complexes with one another: ADORA2B, WNT8B [PMID 14734786].
Found in complexes with one another: ADORA2B, WNT9A [PMID 14734786].
Found in complexes with one another: ADORA2B, WNT9B [PMID 14734786].
Found in complexes with one another: AGTR1, GNAI1, GNB3, GNGT2 [PMID 14734786].
Found in complexes with one another: AGTR1, GNAI2, GNB5 [PMID 14734786].
Found in complexes with one another: AGT, AGTR1 [PMID 14734786].
Found in complexes with one another: AGTR1, AREG [PMID 14734786].
Found in complexes with one another: AGTR1, AVP [PMID 14734786].
Found in complexes with one another: AGTR1, BDNF [PMID 14734786].
Found in complexes with one another: AGTR1, BMP10 [PMID 14734786].
Found in complexes with one another: AGTR1, BMP15 [PMID 14734786].
Found in complexes with one another: AGTR1, BMP2 [PMID 14734786].
Found in complexes with one another: AGTR1, BMP3 [PMID 14734786].
Found in complexes with one another: AGTR1, BMP4 [PMID 14734786].
Found in complexes with one another: AGTR1, BMP5 [PMID 14734786].
Found in complexes with one another: AGTR1, BMP6 [PMID 14734786].
Found in complexes with one another: AGTR1, BMP7 [PMID 14734786].
Found in complexes with one another: AGTR1, BMP8B [PMID 14734786].
Found in complexes with one another: AGTR1, BTC [PMID 14734786].
Found in complexes with one another: AGTR1, CALCA [PMID 14734786].
Found in complexes with one another: AGTR1, CALCB [PMID 14734786].
Found in complexes with one another: AGTR1, CCK [PMID 14734786].
Found in complexes with one another: AGTR1, CD40LG [PMID 14734786].
Found in complexes with one another: AGTR1, CD80 [PMID 14734786].
Found in complexes with one another: AGTR1, CD86 [PMID 14734786].
Found in complexes with one another: AGTR1, CGA [PMID 14734786].
Found in complexes with one another: AGTR1, CRH [PMID 14734786].
Found in complexes with one another: AGTR1, CSF2 [PMID 14734786].
Found in complexes with one another: AGTR1, CSF3 [PMID 14734786].
Found in complexes with one another: AGTR1, CXCL8 [PMID 14734786].
Found in complexes with one another: AGTR1, DBI [PMID 14734786].
Found in complexes with one another: AGTR1, DHH [PMID 14734786].
Found in complexes with one another: AGTR1, DLL1 [PMID 14734786].
Found in complexes with one another: AGTR1, DLL3 [PMID 14734786].
Found in complexes with one another: AGTR1, DLL4 [PMID 14734786].
Found in complexes with one another: AGTR1, EDN1 [PMID 14734786].
Found in complexes with one another: AGTR1, EDN2 [PMID 14734786].
Found in complexes with one another: AGTR1, EDN3 [PMID 14734786].
Found in complexes with one another: AGTR1, EGF [PMID 14734786].
Found in complexes with one another: AGTR1, EPO [PMID 14734786].
Found in complexes with one another: AGTR1, EREG [PMID 14734786].
Found in complexes with one another: AGTR1, FASLG [PMID 14734786].
Found in complexes with one another: AGTR1, FGF1 [PMID 14734786].
Found in complexes with one another: AGTR1, FGF10 [PMID 14734786].
Found in complexes with one another: AGTR1, FGF11 [PMID 14734786].
Found in complexes with one another: AGTR1, FGF13 [PMID 14734786].
Found in complexes with one another: AGTR1, FGF14 [PMID 14734786].
Found in complexes with one another: AGTR1, FGF16 [PMID 14734786].
Found in complexes with one another: AGTR1, FGF17 [PMID 14734786].
Found in complexes with one another: AGTR1, FGF18 [PMID 14734786].
Found in complexes with one another: AGTR1, FGF19 [PMID 14734786].
Found in complexes with one another: AGTR1, FGF2 [PMID 14734786].
Found in complexes with one another: AGTR1, FGF20 [PMID 14734786].
Found in complexes with one another: AGTR1, FGF21 [PMID 14734786].
Found in complexes with one another: AGTR1, FGF22 [PMID 14734786].
Found in complexes with one another: AGTR1, FGF23 [PMID 14734786].
Found in complexes with one another: AGTR1, FGF3 [PMID 14734786].
Found in complexes with one another: AGTR1, FGF4 [PMID 14734786].
Found in complexes with one another: AGTR1, FGF5 [PMID 14734786].
Found in complexes with one another: AGTR1, FGF6 [PMID 14734786].
Found in complexes with one another: AGTR1, FGF7 [PMID 14734786].
Found in complexes with one another: AGTR1, FGF8 [PMID 14734786].
Found in complexes with one another: AGTR1, FGF9 [PMID 14734786].
Found in complexes with one another: AGTR1, FSHB [PMID 14734786].
Found in complexes with one another: AGTR1, GAL [PMID 14734786].
Found in complexes with one another: AGTR1, GAST [PMID 14734786].
Found in complexes with one another: AGTR1, GCG [PMID 14734786].
Found in complexes with one another: AGTR1, GDF10 [PMID 14734786].
Found in complexes with one another: AGTR1, GDF11 [PMID 14734786].
Found in complexes with one another: AGTR1, GDF2 [PMID 14734786].
Found in complexes with one another: AGTR1, GDF3 [PMID 14734786].
Found in complexes with one another: AGTR1, GDF5 [PMID 14734786].
Found in complexes with one another: AGTR1, GDF6 [PMID 14734786].
Found in complexes with one another: AGTR1, GDF7 [PMID 14734786].
Found in complexes with one another: AGTR1, GDF9 [PMID 14734786].
Found in complexes with one another: AGTR1, GDNF [PMID 14734786].
Found in complexes with one another: AGTR1, GH1 [PMID 14734786].
Found in complexes with one another: AGTR1, GHRH [PMID 14734786].
Found in complexes with one another: AGTR1, GIP [PMID 14734786].
Found in complexes with one another: AGTR1, GNRH1 [PMID 14734786].
Found in complexes with one another: AGTR1, GRP [PMID 14734786].
Found in complexes with one another: AGTR1, HBEGF [PMID 14734786].
Found in complexes with one another: AGTR1, HGF [PMID 14734786].
Found in complexes with one another: AGTR1, IFNA1 [PMID 14734786].
Found in complexes with one another: AGTR1, IFNA10 [PMID 14734786].
Found in complexes with one another: AGTR1, IFNA13 [PMID 14734786].
Found in complexes with one another: AGTR1, IFNA14 [PMID 14734786].
Found in complexes with one another: AGTR1, IFNA16 [PMID 14734786].
Found in complexes with one another: AGTR1, IFNA17 [PMID 14734786].
Found in complexes with one another: AGTR1, IFNA2 [PMID 14734786].
Found in complexes with one another: AGTR1, IFNA21 [PMID 14734786].
Found in complexes with one another: AGTR1, IFNA4 [PMID 14734786].
Found in complexes with one another: AGTR1, IFNA5 [PMID 14734786].
Found in complexes with one another: AGTR1, IFNA6 [PMID 14734786].
Found in complexes with one another: AGTR1, IFNA7 [PMID 14734786].
Found in complexes with one another: AGTR1, IFNA8 [PMID 14734786].
Found in complexes with one another: AGTR1, IFNB1 [PMID 14734786].
Found in complexes with one another: AGTR1, IFNG [PMID 14734786].
Found in complexes with one another: AGTR1, IFNW1 [PMID 14734786].
Found in complexes with one another: AGTR1, IGF1 [PMID 14734786].
Found in complexes with one another: AGTR1, IGF2 [PMID 14734786].
Found in complexes with one another: AGTR1, IHH [PMID 14734786].
Found in complexes with one another: AGTR1, IL10 [PMID 14734786].
Found in complexes with one another: AGTR1, IL11 [PMID 14734786].
Found in complexes with one another: AGTR1, IL12A [PMID 14734786].
Found in complexes with one another: AGTR1, IL12B [PMID 14734786].
Found in complexes with one another: AGTR1, IL13 [PMID 14734786].
Found in complexes with one another: AGTR1, IL15 [PMID 14734786].
Found in complexes with one another: AGTR1, IL16 [PMID 14734786].
Found in complexes with one another: AGTR1, IL17A [PMID 14734786].
Found in complexes with one another: AGTR1, IL18 [PMID 14734786].
Found in complexes with one another: AGTR1, IL1A [PMID 14734786].
Found in complexes with one another: AGTR1, IL1B [PMID 14734786].
Found in complexes with one another: AGTR1, IL3 [PMID 14734786].
Found in complexes with one another: AGTR1, IL4 [PMID 14734786].
Found in complexes with one another: AGTR1, IL5 [PMID 14734786].
Found in complexes with one another: AGTR1, IL6 [PMID 14734786].
Found in complexes with one another: AGTR1, IL7 [PMID 14734786].
Found in complexes with one another: AGTR1, IL9 [PMID 14734786].
Found in complexes with one another: AGTR1, INHA [PMID 14734786].
Found in complexes with one another: AGTR1, INHBA [PMID 14734786].
Found in complexes with one another: AGTR1, INHBB [PMID 14734786].
Found in complexes with one another: AGTR1, INHBC [PMID 14734786].
Found in complexes with one another: AGTR1, INHBE [PMID 14734786].
Found in complexes with one another: AGTR1, INS [PMID 14734786].
Found in complexes with one another: AGTR1, JAG1 [PMID 14734786].
Found in complexes with one another: AGTR1, JAG2 [PMID 14734786].
Found in complexes with one another: AGTR1, KITLG [PMID 14734786].
Found in complexes with one another: AGTR1, KNG1 [PMID 14734786].
Found in complexes with one another: AGTR1, LEP [PMID 14734786].
Found in complexes with one another: AGTR1, LHB [PMID 14734786].
Found in complexes with one another: AGTR1, LIF [PMID 14734786].
Found in complexes with one another: AGTR1, LTA [PMID 14734786].
Found in complexes with one another: AGTR1, MLN [PMID 14734786].
Found in complexes with one another: AGTR1, MSTN [PMID 14734786].
Found in complexes with one another: AGTR1, NDP [PMID 14734786].
Found in complexes with one another: AGTR1, NGF [PMID 14734786].
Found in complexes with one another: AGTR1, NODAL [PMID 14734786].
Found in complexes with one another: AGTR1, NPPA [PMID 14734786].
Found in complexes with one another: AGTR1, NPY [PMID 14734786].
Found in complexes with one another: AGTR1, NRG1 [PMID 14734786].
Found in complexes with one another: AGTR1, NRG2 [PMID 14734786].
Found in complexes with one another: AGTR1, NRG3 [PMID 14734786].
Found in complexes with one another: AGTR1, NRG4 [PMID 14734786].
Found in complexes with one another: AGTR1, NTF3 [PMID 14734786].
Found in complexes with one another: AGTR1, NTF4 [PMID 14734786].
Found in complexes with one another: AGTR1, OXT [PMID 14734786].
Found in complexes with one another: AGTR1, PDGFA [PMID 14734786].
Found in complexes with one another: AGTR1, PDGFB [PMID 14734786].
Found in complexes with one another: AGTR1, POMC [PMID 14734786].
Found in complexes with one another: AGTR1, PPY [PMID 14734786].
Found in complexes with one another: AGTR1, PRL [PMID 14734786].
Found in complexes with one another: AGTR1, PRLH [PMID 14734786].
Found in complexes with one another: AGTR1, PYY [PMID 14734786].
Found in complexes with one another: AGTR1, SCT [PMID 14734786].
Found in complexes with one another: AGTR1, SHH [PMID 14734786].
Found in complexes with one another: AGTR1, SST [PMID 14734786].
Found in complexes with one another: AGTR1, TAC1 [PMID 14734786].
Found in complexes with one another: AGTR1, TAC3 [PMID 14734786].
Found in complexes with one another: AGTR1, TGFA [PMID 14734786].
Found in complexes with one another: AGTR1, TGFB1 [PMID 14734786].
Found in complexes with one another: AGTR1, TGFB2 [PMID 14734786].
Found in complexes with one another: AGTR1, TGFB3 [PMID 14734786].
Found in complexes with one another: AGTR1, THPO [PMID 14734786].
Found in complexes with one another: AGTR1, TNF [PMID 14734786].
Found in complexes with one another: AGTR1, TNFSF10 [PMID 14734786].
Found in complexes with one another: AGTR1, TRH [PMID 14734786].
Found in complexes with one another: AGTR1, TSHB [PMID 14734786].
Found in complexes with one another: AGTR1, TXLNA [PMID 14734786].
Found in complexes with one another: AGTR1, VEGFA [PMID 14734786].
Found in complexes with one another: AGTR1, VEGFB [PMID 14734786].
Found in complexes with one another: AGTR1, VEGFC [PMID 14734786].
Found in complexes with one another: AGTR1, VEGFD [PMID 14734786].
Found in complexes with one another: AGTR1, VIP [PMID 14734786].
Found in complexes with one another: AGTR1, WNT1 [PMID 14734786].
Found in complexes with one another: AGTR1, WNT10A [PMID 14734786].
Found in complexes with one another: AGTR1, WNT10B [PMID 14734786].
Found in complexes with one another: AGTR1, WNT11 [PMID 14734786].
Found in complexes with one another: AGTR1, WNT16 [PMID 14734786].
Found in complexes with one another: AGTR1, WNT2 [PMID 14734786].
Found in complexes with one another: AGTR1, WNT2B [PMID 14734786].
Found in complexes with one another: AGTR1, WNT3 [PMID 14734786].
Found in complexes with one another: AGTR1, WNT3A [PMID 14734786].
Found in complexes with one another: AGTR1, WNT4 [PMID 14734786].
Found in complexes with one another: AGTR1, WNT5A [PMID 14734786].
Found in complexes with one another: AGTR1, WNT5B [PMID 14734786].
Found in complexes with one another: AGTR1, WNT6 [PMID 14734786].
Found in complexes with one another: AGTR1, WNT7A [PMID 14734786].
Found in complexes with one another: AGTR1, WNT7B [PMID 14734786].
Found in complexes with one another: AGTR1, WNT8A [PMID 14734786].
Found in complexes with one another: AGTR1, WNT8B [PMID 14734786].
Found in complexes with one another: AGTR1, WNT9A [PMID 14734786].
Found in complexes with one another: AGTR1, WNT9B [PMID 14734786].
Found in complexes with one another: AGTR2, GNAI1, GNB3, GNGT2 [PMID 14734786].
Found in complexes with one another: AGTR2, GNAI2, GNB5 [PMID 14734786].
Found in complexes with one another: AGT, AGTR2 [PMID 14734786].
Found in complexes with one another: AGTR2, AREG [PMID 14734786].
Found in complexes with one another: AGTR2, AVP [PMID 14734786].
Found in complexes with one another: AGTR2, BDNF [PMID 14734786].
Found in complexes with one another: AGTR2, BMP10 [PMID 14734786].
Found in complexes with one another: AGTR2, BMP15 [PMID 14734786].
Found in complexes with one another: AGTR2, BMP2 [PMID 14734786].
Found in complexes with one another: AGTR2, BMP3 [PMID 14734786].
Found in complexes with one another: AGTR2, BMP4 [PMID 14734786].
Found in complexes with one another: AGTR2, BMP5 [PMID 14734786].
Found in complexes with one another: AGTR2, BMP6 [PMID 14734786].
Found in complexes with one another: AGTR2, BMP7 [PMID 14734786].
Found in complexes with one another: AGTR2, BMP8B [PMID 14734786].
Found in complexes with one another: AGTR2, BTC [PMID 14734786].
Found in complexes with one another: AGTR2, CALCA [PMID 14734786].
Found in complexes with one another: AGTR2, CALCB [PMID 14734786].
Found in complexes with one another: AGTR2, CCK [PMID 14734786].
Found in complexes with one another: AGTR2, CD40LG [PMID 14734786].
Found in complexes with one another: AGTR2, CD80 [PMID 14734786].
Found in complexes with one another: AGTR2, CD86 [PMID 14734786].
Found in complexes with one another: AGTR2, CGA [PMID 14734786].
Found in complexes with one another: AGTR2, CRH [PMID 14734786].
Found in complexes with one another: AGTR2, CSF2 [PMID 14734786].
Found in complexes with one another: AGTR2, CSF3 [PMID 14734786].
Found in complexes with one another: AGTR2, CXCL8 [PMID 14734786].
Found in complexes with one another: AGTR2, DBI [PMID 14734786].
Found in complexes with one another: AGTR2, DHH [PMID 14734786].
Found in complexes with one another: AGTR2, DLL1 [PMID 14734786].
Found in complexes with one another: AGTR2, DLL3 [PMID 14734786].
Found in complexes with one another: AGTR2, DLL4 [PMID 14734786].
Found in complexes with one another: AGTR2, EDN1 [PMID 14734786].
Found in complexes with one another: AGTR2, EDN2 [PMID 14734786].
Found in complexes with one another: AGTR2, EDN3 [PMID 14734786].
Found in complexes with one another: AGTR2, EGF [PMID 14734786].
Found in complexes with one another: AGTR2, EPO [PMID 14734786].
Found in complexes with one another: AGTR2, EREG [PMID 14734786].
Found in complexes with one another: AGTR2, FASLG [PMID 14734786].
Found in complexes with one another: AGTR2, FGF1 [PMID 14734786].
Found in complexes with one another: AGTR2, FGF10 [PMID 14734786].
Found in complexes with one another: AGTR2, FGF11 [PMID 14734786].
Found in complexes with one another: AGTR2, FGF13 [PMID 14734786].
Found in complexes with one another: AGTR2, FGF14 [PMID 14734786].
Found in complexes with one another: AGTR2, FGF16 [PMID 14734786].
Found in complexes with one another: AGTR2, FGF17 [PMID 14734786].
Found in complexes with one another: AGTR2, FGF18 [PMID 14734786].
Found in complexes with one another: AGTR2, FGF19 [PMID 14734786].
Found in complexes with one another: AGTR2, FGF2 [PMID 14734786].
Found in complexes with one another: AGTR2, FGF20 [PMID 14734786].
Found in complexes with one another: AGTR2, FGF21 [PMID 14734786].
Found in complexes with one another: AGTR2, FGF22 [PMID 14734786].
Found in complexes with one another: AGTR2, FGF23 [PMID 14734786].
Found in complexes with one another: AGTR2, FGF3 [PMID 14734786].
Found in complexes with one another: AGTR2, FGF4 [PMID 14734786].
Found in complexes with one another: AGTR2, FGF5 [PMID 14734786].
Found in complexes with one another: AGTR2, FGF6 [PMID 14734786].
Found in complexes with one another: AGTR2, FGF7 [PMID 14734786].
Found in complexes with one another: AGTR2, FGF8 [PMID 14734786].
Found in complexes with one another: AGTR2, FGF9 [PMID 14734786].
Found in complexes with one another: AGTR2, FSHB [PMID 14734786].
Found in complexes with one another: AGTR2, GAL [PMID 14734786].
Found in complexes with one another: AGTR2, GAST [PMID 14734786].
Found in complexes with one another: AGTR2, GCG [PMID 14734786].
Found in complexes with one another: AGTR2, GDF10 [PMID 14734786].
Found in complexes with one another: AGTR2, GDF11 [PMID 14734786].
Found in complexes with one another: AGTR2, GDF2 [PMID 14734786].
Found in complexes with one another: AGTR2, GDF3 [PMID 14734786].
Found in complexes with one another: AGTR2, GDF5 [PMID 14734786].
Found in complexes with one another: AGTR2, GDF6 [PMID 14734786].
Found in complexes with one another: AGTR2, GDF7 [PMID 14734786].
Found in complexes with one another: AGTR2, GDF9 [PMID 14734786].
Found in complexes with one another: AGTR2, GDNF [PMID 14734786].
Found in complexes with one another: AGTR2, GH1 [PMID 14734786].
Found in complexes with one another: AGTR2, GHRH [PMID 14734786].
Found in complexes with one another: AGTR2, GIP [PMID 14734786].
Found in complexes with one another: AGTR2, GNRH1 [PMID 14734786].
Found in complexes with one another: AGTR2, GRP [PMID 14734786].
Found in complexes with one another: AGTR2, HBEGF [PMID 14734786].
Found in complexes with one another: AGTR2, HGF [PMID 14734786].
Found in complexes with one another: AGTR2, IFNA1 [PMID 14734786].
Found in complexes with one another: AGTR2, IFNA10 [PMID 14734786].
Found in complexes with one another: AGTR2, IFNA13 [PMID 14734786].
Found in complexes with one another: AGTR2, IFNA14 [PMID 14734786].
Found in complexes with one another: AGTR2, IFNA16 [PMID 14734786].
Found in complexes with one another: AGTR2, IFNA17 [PMID 14734786].
Found in complexes with one another: AGTR2, IFNA2 [PMID 14734786].
Found in complexes with one another: AGTR2, IFNA21 [PMID 14734786].
Found in complexes with one another: AGTR2, IFNA4 [PMID 14734786].
Found in complexes with one another: AGTR2, IFNA5 [PMID 14734786].
Found in complexes with one another: AGTR2, IFNA6 [PMID 14734786].
Found in complexes with one another: AGTR2, IFNA7 [PMID 14734786].
Found in complexes with one another: AGTR2, IFNA8 [PMID 14734786].
Found in complexes with one another: AGTR2, IFNB1 [PMID 14734786].
Found in complexes with one another: AGTR2, IFNG [PMID 14734786].
Found in complexes with one another: AGTR2, IFNW1 [PMID 14734786].
Found in complexes with one another: AGTR2, IGF1 [PMID 14734786].
Found in complexes with one another: AGTR2, IGF2 [PMID 14734786].
Found in complexes with one another: AGTR2, IHH [PMID 14734786].
Found in complexes with one another: AGTR2, IL10 [PMID 14734786].
Found in complexes with one another: AGTR2, IL11 [PMID 14734786].
Found in complexes with one another: AGTR2, IL12A [PMID 14734786].
Found in complexes with one another: AGTR2, IL12B [PMID 14734786].
Found in complexes with one another: AGTR2, IL13 [PMID 14734786].
Found in complexes with one another: AGTR2, IL15 [PMID 14734786].
Found in complexes with one another: AGTR2, IL16 [PMID 14734786].
Found in complexes with one another: AGTR2, IL17A [PMID 14734786].
Found in complexes with one another: AGTR2, IL18 [PMID 14734786].
Found in complexes with one another: AGTR2, IL1A [PMID 14734786].
Found in complexes with one another: AGTR2, IL1B [PMID 14734786].
Found in complexes with one another: AGTR2, IL3 [PMID 14734786].
Found in complexes with one another: AGTR2, IL4 [PMID 14734786].
Found in complexes with one another: AGTR2, IL5 [PMID 14734786].
Found in complexes with one another: AGTR2, IL6 [PMID 14734786].
Found in complexes with one another: AGTR2, IL7 [PMID 14734786].
Found in complexes with one another: AGTR2, IL9 [PMID 14734786].
Found in complexes with one another: AGTR2, INHA [PMID 14734786].
Found in complexes with one another: AGTR2, INHBA [PMID 14734786].
Found in complexes with one another: AGTR2, INHBB [PMID 14734786].
Found in complexes with one another: AGTR2, INHBC [PMID 14734786].
Found in complexes with one another: AGTR2, INHBE [PMID 14734786].
Found in complexes with one another: AGTR2, INS [PMID 14734786].
Found in complexes with one another: AGTR2, JAG1 [PMID 14734786].
Found in complexes with one another: AGTR2, JAG2 [PMID 14734786].
Found in complexes with one another: AGTR2, KITLG [PMID 14734786].
Found in complexes with one another: AGTR2, KNG1 [PMID 14734786].
Found in complexes with one another: AGTR2, LEP [PMID 14734786].